BUD32, Bud32p (Saccharomyces cerevisiae S288c)

Lipid-related gene in the LIPID MAPS Proteome Database (LMP006865). Gene ID 853178. UniProt P53323.

Synonyms: LDB14
Alternate names: Bud32p
EC Number: 3.6.-.-
Catalytic Activity: ATP + a protein = ADP + a phosphoprotein.
Function: Component of the EKC/KEOPS complex that is required for the formation of a threonylcarbamoyl group on adenosine at position 37 (t(6)A37) in tRNAs that read codons beginning with adenine. The complex is probably involved in the transfer of the threonylcarbamoyl moiety of threonylcarbamoyl-AMP (TC-AMP) to the N6 group of A37. BUD32 has ATPase activity in the context of the EKC/KEOPS complex and likely plays a supporting role to the catalytic subunit KAE1. The EKC/KEOPS complex also promotes both telomere uncapping and telomere elongation. The complex is required for efficient recruitment of transcriptional coactivators. Important for bud site selection. {ECO:0000269 PubMed:16564010, ECO:0000269 PubMed:16874308, ECO:0000269 PubMed:21183954, ECO:0000269 PubMed:21459853, ECO:0000269 PubMed:23258706, ECO:0000269 PubMed:23620299}.
Similarity: Belongs to the protein kinase superfamily. BUD32 family. {ECO:0000305}.
Similarity: Contains 1 protein kinase domain. {ECO:0000255 PROSITE-ProRule:PRU00159}.
Subcellular Location: Cytoplasm {ECO:0000269 PubMed:14562095}. Nucleus {ECO:0000269 PubMed:14562095}. Chromosome, telomere {ECO:0000269 PubMed:14562095}.
Subunit: Component of the EKC/KEOPS complex composed of at least BUD32, CGI121, GON7, KAE1 and PCC1; the whole complex dimerizes. {ECO:0000269 PubMed:16564010, ECO:0000269 PubMed:16874308}.
GO function: ATPase activity (ISS); ATP binding (IEA); protein serine/threonine kinase activity (IDA)
GO process: ATP catabolic process (ISS); lipopolysaccharide biosynthetic process (IEA); positive regulation of transcription from RNA polymerase II promoter (IPI); protein phosphorylation (IDA); telomere maintenance (IMP); telomere maintenance via recombination (IMP); threonylcarbamoyladenosine metabolic process (IMP); transcription, DNA-templated (IEA); tRNA processing (IEA)
GO component: chromosome, telomeric region (IEA); cytoplasm (IEA); membrane (IEA); nucleus (IEA); EKC/KEOPS complex (IDA)
Domains: Lipopolysaccharide kinase; Protein kinase domain; Protein kinase-like domain; Serine/threonine-protein kinase Bud32; Tyrosine-protein kinase, active site